Ortholog: pecanex-like protein
KEGG ortholog K28396
Symbol: PCNX

[Genes in model organisms]
  Homo sapiens (human): PCNX1, PCNX3, PCNX4, PCNX2
  Drosophila melanogaster (fruit fly): pcx
  Rattus norvegicus (rat): Pcnx2, Pcnx3, Pcnx1, Pcnx4
